MNXR159646: Galactolipid acylhydrolase (MGDG)(14:0/16:2(9Z,12Z))

Reaction: (9Z,12Z)-hexadecadienoate (MNXM1093129) + Galactosylglycerol (MNXM1102734) + tetradecanoate (MNXM314) = 1,2-Diacyl-3-O-galactosyl-sn-glycerol(14:0/16:2(9Z,12Z)) (MNXM1093364) + 2 H2O (WATER)
Not balanced or not checked.
Compounds:
- (9Z,12Z)-hexadecadienoate (MNXM1093129; biggM:hd912ea)
- Galactosylglycerol (MNXM1102734; biggM:ggl)
- tetradecanoate (MNXM314; chebi:30807), C14H27O2, charge -1, SMILES CCCCCCCCCCCCCC(=O)[O-]
- 1,2-Diacyl-3-O-galactosyl-sn-glycerol(14:0/16:2(9Z,12Z)) (MNXM1093364; biggM:mgdg140162n4)
- H2O (WATER; mnx:WATER), H2O, charge 0, SMILES [H]O[H]

The same reaction in each source database:
- BiGG MGDGH_MYRS_HDDE_h (Galactolipid acylhydrolase (MGDG)(14:0/16:2(9Z,12Z))): Galactosylglycerol C9H18O8 + 2 H+ + Tetradecanoate (n-C14:0) + (9Z,12Z)-hexadecadienoate = 2 H2O H2O + 1,2-Diacyl-3-O-galactosyl-sn-glycerol(14:0/16:2(9Z,12Z))
